C8 complement subunits
Signalling relations curated in SPIKE. Organism: Homo sapiens.

- Family with members: C8G, C8B, C8A
- Upstream: CD59 inhibits (-) C8 complement subunits [Wickham 2011, PMID 21507937]
- Downstream: C8 complement subunits activates (+) C9. Imported from Kegg by Jeckie Assa [Hatanaka 2010, PMID 20942009]